microRNA: hsa-miR-4539
Species: Homo sapiens
Database: miRTarBase
Content: experimentally tested microRNA to target interactions; genes are those of the organism named

Weak evidence from HITS-CLIP, PMID 19536157 (7):
- C8A (complement C8 alpha chain)
- GPAT4 (glycerol-3-phosphate acyltransferase 4)
- MNT (MAX network transcriptional repressor)
- SARM1 (sterile alpha and TIR motif containing 1)
- SIRPB2 (signal regulatory protein beta 2)
- TXNL1 (thioredoxin like 1)
- UNC13A (unc-13 homolog A)

Weak evidence from HITS-CLIP, PMID 23313552 (2):
ITPRIPL2, OSCAR

Weak evidence from HITS-CLIP, PMID 23824327 (13):
- ACAP2 (ArfGAP with coiled-coil, ankyrin repeat and PH domains 2)
- C6 (complement C6)
- CPXM2 (carboxypeptidase X, M14 family member 2)
- CTBP2 (C-terminal binding protein 2)
- DARS2 (aspartyl-tRNA synthetase 2, mitochondrial)
- DCTN5 (dynactin subunit 5)
- GATAD1 (GATA zinc finger domain containing 1)
- HLCS (holocarboxylase synthetase)
- MAP3K1 (mitogen-activated protein kinase kinase kinase 1)
- RAB1A (RAB1A, member RAS oncogene family)
- STXBP6 (syntaxin binding protein 6)
- ZDHHC21 (zDHHC palmitoyltransferase 21)
- ZNF428 (zinc finger protein 428)

Weak evidence from PAR-CLIP, PMID 20371350 (5):
- VAV3 (vav guanine nucleotide exchange factor 3)
- PIGP (phosphatidylinositol glycan anchor biosynthesis class P)
- ADCY2 (adenylate cyclase 2)
- SLC25A44 (solute carrier family 25 member 44)
- MTRNR2L11 (MT-RNR2 like 11 (pseudogene))

Weak evidence from PAR-CLIP, PMID 21572407 (5):
HS3ST1 IRF2BP2 PRKACB TAF1D TRIM44

Weak evidence from PAR-CLIP, PMID 22012620 (18):
HNRNPA2B1, PYGO1, BEST3, WNT10A, ITGB6, ABCG2, ERN1, SEC61A2, SGO1, TMEM184B, KY, MCMDC2, RDH13, ARL4C, USP48, GP5, LINC02873, CCR2

Weak evidence from PAR-CLIP, PMID 22100165 (3):
PPP4R1L, SLC30A10, ZC4H2

Weak evidence from PAR-CLIP, PMID 22291592 (2):
STRN CCR6

Weak evidence from PAR-CLIP, PMID 23446348 (6):
HNRNPC MTRNR2L4 MTRNR2L7 MTRNR2L1 SHOC2 TXNIP

Weak evidence from PAR-CLIP, PMID 23592263 (2):
- SPATA2 (spermatogenesis associated 2)
- LDLR (low density lipoprotein receptor)

Weak evidence from PAR-CLIP, PMID 24398324 (1):
IGF1R

Weak evidence from PAR-CLIP, PMID 26701625 (5):
- ELOC (elongin C)
- ISCU (iron-sulfur cluster assembly enzyme)
- RSBN1L (round spermatid basic protein 1 like)
- MAFG (MAF bZIP transcription factor G)
- TMED7-TICAM2 (TMED7-TICAM2 readthrough)

Weak evidence from PAR-CLIP, PMID 27292025 (4):
- HARBI1 (harbinger transposase derived 1)
- CCAR2 (cell cycle and apoptosis regulator 2)
- KANSL3 (KAT8 regulatory NSL complex subunit 3)
- PAG1 (phosphoprotein membrane anchor with glycosphingolipid microdomains 1)
